Organism: Mus musculus
Assembly: Heterodimer

Components:
- Calcrl (Calcitonin gene-related peptide type 1 receptor, UniProt Q9R1W5), 1 copy
- Ramp1 processed chain (Receptor activity-modifying protein 1, UniProt Q9WTJ5-PRO_0000030169), 1 copy

Ligands: Calcitonin gene-related peptide 1 (CGRP1, CALCA, alpha-type CGRP) (Q99JA0-PRO_0000004060); Calcitonin gene-related peptide 2 (CGRP2, CALCB, beta-type CGRP) (Q99MP3-PRO_0000004090)
Evidence: biological system reconstruction evidence based on orthology evidence used in manual assertion (ECO:0005544)
References: PMID 24115156, PMID 21649645, PMID 18687416

Complex: CGRP receptor complex
Complex Portal accession: CPX-3149
Also called: Calcitonin-gene-related peptide receptor, CALCRL/RAMP1; CGRP-R complex; CALRL-RAMP1 complex; Calcitonin-gene-related polypeptide receptor complex; Calcitonin-gene-related peptide receptor complex

A transmembrane, G-protein-coupled signalling receptor complex that serves as receptor for calcitonin gene-related peptides (CGRP). CGRPs are produced in both peripheral and central neurons and are one of the most potent peptide vasodilators known. They are expressed at trigeminal nerve endings that innervate cerebral blood vessels, and this localization, its vasodilatory effect, and other evidence suggest a direct role of CGRPs in migraine. RAMP1 is responsible for transporting CALCRL to the plasma membrane.

Properties: Consisting of the calcitonin receptor-like receptor (CALCRL), a class B G-protein-coupled receptor, and RAMP1, a receptor activity-modifying protein. The ligand binding site resides in the dimerization-interface of the extracellular domains.

Gene Ontology: calcitonin-gene-related polypeptide binding (GO:1990407); calcitonin-gene-related polypeptide receptor signaling pathway (GO:1990408); CGRP receptor complex (GO:1990406); calcitonin gene-related polypeptide receptor activity (GO:0001635); adenylate cyclase-activating G-protein coupled receptor signaling pathway (GO:0007189); G-protein coupled peptide receptor activity (GO:0008528)